Curated chemical-gene interactions, Comparative Toxicogenomics Database
Organism: Homo sapiens

The compound results in increased expression of mRNA:
- ABCB1, ABCC2, CYP2B6, CYP3A4, UGT1A1 (PMID 19034627)

The compound results in increased activity of protein:
- NR1I2 (PMID 19034627)

Interactions in context:
- [Quercetin co-treated with kaempferol co-treated with 3-methylquercetin co-treated with the compound co-treated with ginkgolide B co-treated with ginkgolide C co-treated with ginkgolide J co-treated with bilobalide] affects the activity of CYP1A1 protein (PMID 21329749)
- [Quercetin co-treated with kaempferol co-treated with 3-methylquercetin co-treated with the compound co-treated with ginkgolide B co-treated with ginkgolide C co-treated with ginkgolide J co-treated with bilobalide] inhibits the reaction [Benzo(a)pyrene results in increased activity of CYP1A1 protein] (PMID 21329749)
- [Quercetin co-treated with kaempferol co-treated with 3-methylquercetin co-treated with the compound co-treated with ginkgolide B co-treated with ginkgolide C co-treated with ginkgolide J co-treated with bilobalide] inhibits the reaction [Tetrachlorodibenzodioxin results in increased activity of CYP1A1 protein] (PMID 21329749)

Compound: ginkgolide A (MeSH C477042)
